Rps16 (MGI:MGI:98118)
GO-CAM causal activity model. Organism: Mus musculus.

Annotated activities:
- Rps16 acts causally upstream of or within cellular response to leukemia inhibitory factor [PMID 20439489]